A compound

Properties
* Formula: C15H22O
* Exact mass: 218.1671
* Mol weight: 218.33

Classification
* Phytochemical compounds > Terpenoids > Sesquiterpenoids (C15) > Others

This compound is alpha-Sinensal.
KEGG compound C09729

Cross-references
* CAS: 17909-77-2
* PubChem: 11917
* ChEBI: 10332
* KNApSAcK: C00003188
* NIKKAJI: J14.018J
